Reaction: malonyl-CoA:D-tryptophan N-malonyltransferase
KEGG reaction R02482

[Equation]
Malonyl-CoA + D-Tryptophan <=> CoA + N2-Malonyl-D-tryptophan

[Compounds]
- CoA (C00010, C21H36N7O16P3S)
- Malonyl-CoA (C00083, C24H38N7O19P3S)
- D-Tryptophan (C00525, C11H12N2O2)
- N2-Malonyl-D-tryptophan (C03414, C14H14N2O5)

[Substrate-product pairs]
- CoA / Malonyl-CoA (RC00004)
- D-Tryptophan / N2-Malonyl-D-tryptophan (RC00064)

[Enzymes]
- D-tryptophan N-malonyltransferase (EC 2.3.1.112)

[Cross-references]
- RHEA: 23323
